MetaCyc pathway: L-arginine degradation X (arginine monooxygenase pathway)

3 reactions in ModelSEED biochemistry, ordered through shared intermediates.

1. rxn00401 | L-Arginine:oxygen 2-oxidoreductase (decarboxylating) | O2 + L-Arginine => H2O + CO2 + 4-Guanidinobutanamide | EC 1.13.12.1
2. rxn02275 | 4-Guanidinobutanamide amidohydrolase | H2O + 4-Guanidinobutanamide <=> NH3 + 4-Guanidinobutanoate | EC 3.5.1.4; dG'0 -2.9 +/- 0.6 kcal/mol (eQuilibrator)
3. rxn01462 | 4-Guanidinobutanoate amidinohydrolase | H2O + 4-Guanidinobutanoate => Urea + GABA | EC 3.5.3.7

Classes: L-arginine Degradation; Proteinogenic Amino Acid Degradation; Amino Acid Degradation; Degradation/Utilization/Assimilation